T-box(Ile) regulon
Streptococcus equi subsp. zooepidemicus MGCS10565, RegPrecise 3

Biological process: Amino acid metabolism
Effector: Ile-tRNA
Regulator family: RF00230
Regulog: T-box(Ile) - Streptococcaceae
Regulator type: RNA regulatory element
Size: 1 genes in 1 operons
Method: comparative genomics reconstruction; positions are relative to the first gene's start codon

Regulated operons:
Operon ileS
  Element: TCATAAGAAAAACAG... at -271 (score 75.4)
  ileS (Sez_0602): Isoleucyl-tRNA synthetase (EC 6.1.1.5)
